Organism: Homo sapiens
Category: Metabolite Pathway / Metabolic

Compounds and other labels in the diagram:
Amino acids; Protein

Pathway: Yellowfin tuna Drug Metabolism (SMP0129852)